A mathematical model (Homo sapiens)

Compartments: compartment (size 1)

Species
- TFPI: initial 2.4; UniProt P10646 TFPI
- VIIa_TF: initial 1; UniProt P08709 F7; UniProt P13726 F3
- VIIa_TF_X: initial 0; UniProt P08709 F7; UniProt P13726 F3; UniProt P00742 F10
- VIIa_TF_Xa: initial 0; UniProt P08709 F7; UniProt P13726 F3; UniProt P00742 F10
- VIIa_TF_Xa_TFPI: initial 0; UniProt P10646 TFPI; UniProt P00742 F10; UniProt P08709 F7; UniProt P13726 F3
- X: initial 170; UniProt P00742 F10
- Xa: initial 0; UniProt P00742 F10
- Xa_TFPI: initial 0; UniProt P00742 F10; UniProt P10646 TFPI
- Xa_TFPI_VIIa_TF: initial 0; UniProt P00742 F10; UniProt P10646 TFPI; UniProt P08709 F7; UniProt P13726 F3

Reactions
1. reaction_1: VIIa_TF + X <=> VIIa_TF_X
   rate = compartment * (k1 * X * VIIa_TF - k2 * VIIa_TF_X)
   with k2 = 770, k1 = 5
2. reaction_2: VIIa_TF_X => VIIa_TF_Xa
   rate = compartment * k1 * VIIa_TF_X
   with k1 = 420
3. reaction_3: VIIa_TF_Xa <=> VIIa_TF + Xa
   rate = compartment * (k1 * VIIa_TF_Xa - k2 * Xa * VIIa_TF)
   with k2 = 5, k1 = 770
4. reaction_4: TFPI + Xa <=> Xa_TFPI
   rate = compartment * (k1 * Xa * TFPI - k2 * Xa_TFPI)
   with k2 = 0.02, k1 = 0.054
5. reaction_5: Xa_TFPI + VIIa_TF <=> Xa_TFPI_VIIa_TF
   rate = compartment * (k1 * VIIa_TF * Xa_TFPI - k2 * Xa_TFPI_VIIa_TF)
   with k2 = 0, k1 = 0.44
6. reaction_6: TFPI + VIIa_TF_Xa <=> VIIa_TF_Xa_TFPI
   rate = compartment * (k1 * VIIa_TF_Xa * TFPI - k2 * VIIa_TF_Xa_TFPI)
   with k2 = 0.02, k1 = 6
7. reaction_9: Xa_TFPI + VIIa_TF_X <=> VIIa_TF_Xa_TFPI + X
   rate = compartment * (k1 * VIIa_TF_X * Xa_TFPI - k2 * X * VIIa_TF_Xa_TFPI)
   with k2 = 0, k1 = 20
8. reaction_8: VIIa_TF_Xa_TFPI <=> Xa_TFPI_VIIa_TF
   rate = compartment * (k1 * VIIa_TF_Xa_TFPI - k2 * Xa_TFPI_VIIa_TF)
   with k2 = 0, k1 = 0

This is panteleev1 (SBML model, repository ICB-DCM/solverstudy).

Organism: Homo sapiens